ZNF890P (Homo sapiens): relations recorded in Comparative Toxicogenomics Database

ZNF890P is affected by Diallyl sulfide [PMID 36758788]; S-(1,2-dichlorovinyl)-L-cysteine [PMID 35811015]; benzo[e]pyrene [PMID 30157460]; bisphenol A [PMID 31601247]; lipopolysaccharide [PMID 35811015]; methapyrilene [PMID 30157460].